MNXR129789: reaction in the MetaNetX namespace

Reaction: p-Nitrostyrene oxide (MNXM163880) + H(+) (MNXM1) + bromide (MNXM740736) = (S)-p-Nitro-2-bromo-1-phenylethanol (MNXM165387)
Mass and charge balanced.
Compounds:
- p-Nitrostyrene oxide (MNXM163880; sabiorkM:25445), C8H7NO3, charge 0, SMILES O=[N+]([O-])C1=CC=C(C2CO2)C=C1
- H(+) (MNXM1; mnx:PROTON), H, charge 1, SMILES [H+]
- bromide (MNXM740736; chebi:15858), Br, charge -1, SMILES [Br-]
- (S)-p-Nitro-2-bromo-1-phenylethanol (MNXM165387; sabiorkM:25440), C8H8BrNO3, charge 0, SMILES O=[N+]([O-])C1=CC=C([C@H](O)CBr)C=C1
EC numbers: 3.8.1

The same reaction in each source database:
- SABIO-RK 10515: (S)-p-Nitro-2-bromo-1-phenylethanol = Hydrobromic acid + p-Nitrostyrene oxide
